Pathway: protoporphyrin-IX biosynthesis
Organism: Wolinella succinogenes (strain ATCC 29543 / DSM 1740 / CCUG 13145 / JCM 31913 / LMG 7466 / NCTC 11488 / FDC 602W) (Vibrio succinogenes)

Class: Porphyrin-containing compound metabolism

Sub-pathway: 5-aminolevulinate from L-glutamyl-tRNA(Glu)
Step 1 of 2: Glutamyl-tRNA reductase, gene hemA (WS1581), UniProt Q7MBG5, EC 1.2.1.70
  (S)-4-amino-5-oxopentanoate + tRNA(Glu) + NADP(+) = L-glutamyl-tRNA(Glu) + NADPH + H(+) [RHEA:12344]
  Evidence for the pathway: by sequence model
Step 2 of 2: Glutamate-1-semialdehyde 2,1-aminomutase, gene hemL (WS1886), UniProt Q7M847, EC 5.4.3.8
  (S)-4-amino-5-oxopentanoate = 5-aminolevulinate [RHEA:14265]
  Cofactors: pyridoxal 5'-phosphate
  Location: Cytoplasm
  Evidence for the pathway: by sequence model

Sub-pathway: coproporphyrinogen-III from 5-aminolevulinate
Step 2 of 4: Porphobilinogen deaminase, gene hemC (WS1578), UniProt Q7M8L2, EC 2.5.1.61
  4 porphobilinogen + H2O = hydroxymethylbilane + 4 NH4(+) [RHEA:13185]
  Cofactors: dipyrromethane
  Evidence for the pathway: by sequence model
Step 4 of 4: Uroporphyrinogen decarboxylase, gene hemE (WS0370), UniProt Q7MAA5, EC 4.1.1.37
  uroporphyrinogen III + 4 H(+) = coproporphyrinogen III + 4 CO2 [RHEA:19865]
  Location: Cytoplasm
  Function: Catalyzes the decarboxylation of four acetate groups of uroporphyrinogen-III to yield coproporphyrinogen-III.
  Evidence for the pathway: by sequence model
